TLR2
Organism: Homo sapiens
Protein name: Toll-like receptor 2

Ligands in cell-cell communication lists:
1. BGN (Biglycan): listed by Baccin 2019 (via LIANA), CellTalkDB, Cellinker (via LIANA), ConnectomeDB2025, EMBRACE (via LIANA), ICELLNET v2, LIANA consensus, LRdb, NicheNet v2, OmniPath ligrecextra, Ramilowski 2015, connectomeDB2020, iTALK; Innate immune: TLR; secreted ligand; literature supported; PMID 24480070, 16025156, 23350913
2. VCAN (Versican core protein): listed by Baccin 2019 (via LIANA), CellTalkDB, Cellinker (via LIANA), ConnectomeDB2025, EMBRACE (via LIANA), ICELLNET v2, LIANA consensus, LRdb, NicheNet v2, OmniPath ligrecextra, Ramilowski 2015, connectomeDB2020, iTALK; Innate immune: TLR; secreted ligand; inferred from the human pair; literature supported; PMID 26711349, 19122641
3. SFTPA1 (Pulmonary surfactant-associated protein A1): listed by CellTalkDB, Cellinker (via LIANA), ConnectomeDB2025, ICELLNET v2, LIANA consensus, LRdb, NicheNet v2, OmniPath ligrecextra, Ramilowski 2015, connectomeDB2020, iTALK; Innate immune: TLR; secreted ligand; literature supported; PMID 11724772
4. RNASE2 (Non-secretory ribonuclease): listed by CellTalkDB, Cellinker (via LIANA), ConnectomeDB2025, ICELLNET v2, LIANA consensus, LRdb, OmniPath ligrecextra, Ramilowski 2015, connectomeDB2020, iTALK; Innate immune: TLR; secreted ligand; inferred from the human pair; literature supported; stimulation; PMID 18195069
5. ZG16B (Pancreatic adenocarcinoma up-regulated factor): listed by CellTalkDB, ConnectomeDB2025, ICELLNET v2, LIANA consensus, LRdb, NicheNet v2, OmniPath ligrecextra, Ramilowski 2015, connectomeDB2020, iTALK; Innate immune: TLR; secreted ligand; literature supported; PMID 20802527
6. APOC3 (Apolipoprotein C-III): listed by CellTalkDB, LIANA consensus, LRdb, NicheNet v2, OmniPath ligrecextra, Ramilowski 2015, iTALK; putative; PMID 32196115
7. DCN (Decorin): listed by Cellinker (via LIANA), ConnectomeDB2025, ICELLNET v2, LIANA consensus, NicheNet v2, connectomeDB2020; Innate immune: TLR; secreted ligand; PMID 22087031
8. HMGB1 (High mobility group protein B1): listed by CellTalkDB, Cellinker (via LIANA), ConnectomeDB2025, LIANA consensus, NicheNet v1, NicheNet v2; inferred from the human pair; predicted; PMID 20192808, 19143470
9. HRAS (GTPase HRas): listed by CellTalkDB, EMBRACE (via LIANA), LRdb, OmniPath ligrecextra, Ramilowski 2015, iTALK; literature supported; PMID 26198319, 32196115, 15496409, 15007072
10. ANXA2 (Annexin A2): listed by ConnectomeDB2025, ICELLNET v2, LIANA consensus, NicheNet v2, connectomeDB2020; Innate immune: TLR; plasma membrane; secreted ligand; inferred from the human pair; PMID 26885373
11. HSP90B1 (Endoplasmin): listed by CellTalkDB, ConnectomeDB2025, LRdb, OmniPath ligrecextra, iTALK; PMID 11912201, 11584270, 16189514
12. PRG4 (Proteoglycan 4): listed by ConnectomeDB2025, ICELLNET v2, LIANA consensus, NicheNet v2, connectomeDB2020; Innate immune: TLR; secreted ligand; PMID 26643105
13. CCN1 (CCN family member 1): listed by CellTalkDB, ConnectomeDB2025, LIANA consensus, NicheNet v2; PMID 32144270
14. SAA1 (Serum amyloid A-1 protein): listed by CellTalkDB, ConnectomeDB2025, LIANA consensus, NicheNet v2; PMID 26290589, 18566366
15. SFTPA2 (Pulmonary surfactant-associated protein A2): listed by ConnectomeDB2025, ICELLNET v2; Innate immune: TLR; PMID 11724772
16. 24-Epibrassinolide: listed by MetaLinksDB; metabolite binding; score 360
17. ADP: listed by MetaLinksDB; metabolite binding; score 409
18. Adenosine triphosphate: listed by MetaLinksDB; metabolite binding; score 629
19. Glycerol: listed by MetaLinksDB; metabolite binding; score 410
20. HSPA1A (Heat shock 70 kDa protein 1A): listed by ConnectomeDB2025; PMID 22528050
21. L-Fucose: listed by MetaLinksDB; metabolite binding; score 510
22. PG(16:0/18:0): listed by MetaLinksDB; metabolite binding; score 586
23. Polyethylene glycol: listed by MetaLinksDB; metabolite binding; score 470
24. S100A8 (Protein S100-A8): listed by ConnectomeDB2025; PMID 26329314
25. SFTPD (Pulmonary surfactant-associated protein D): listed by ConnectomeDB2025; PMID 16834340
26. Sodium: listed by MetaLinksDB; metabolite binding; score 399; score 402
27. TGFB1 (Transforming growth factor beta-1 proprotein): listed by NicheNet v1; predicted
28. Vitamin D3: listed by MetaLinksDB; metabolite activation; score 904
29. WNT5A (Protein Wnt-5a): listed by ConnectomeDB2025; PMID 31098409